# SHANK2
Type: protein
Organism: Homo sapiens
Identifier: Q9UPX8
Protein name: SH3 and multiple ankyrin repeat domains protein 2

Curated causal relations that act on it:
- DLGAP1 (DLG-associated protein 1) up-regulates the activity of SHANK2 by relocalization.
  Evidence (PMID 28179641; Homo sapiens, neuron): SHANK proteins are 'master' scaffolding proteins that tether and organize intermediate scaffolding proteins. They are located at excitatory synapses, where they are crucial for proper synaptic development and function. SAPAP proteins subsequently bind to the PDZ domain of members of the SHANK protein family. SHANK proteins then bind to the actin cytoskeleton and to Homer protein, which in turn interacts with mGluRs. Through these extended links, PSD95, SAPAP, SHANK and Homer proteins form a quaternary complex that brings together mGluR and NMDAR complexes in the PSD (FIG. 3).
- DLGAP2 (DLG-associated protein 2) up-regulates the activity of SHANK2 by relocalization.
  Evidence (PMID 28179641; Homo sapiens, neuron): SHANK proteins are 'master' scaffolding proteins that tether and organize intermediate scaffolding proteins. They are located at excitatory synapses, where they are crucial for proper synaptic development and function. SAPAP proteins subsequently bind to the PDZ domain of members of the SHANK protein family. SHANK proteins then bind to the actin cytoskeleton and to Homer protein, which in turn interacts with mGluRs. Through these extended links, PSD95, SAPAP, SHANK and Homer proteins form a quaternary complex that brings together mGluR and NMDAR complexes in the PSD (FIG. 3).
- DLGAP3 (DLG-associated protein 3) up-regulates the activity of SHANK2 by relocalization.
  Evidence (PMID 28179641; Homo sapiens, neuron): SHANK proteins are 'master' scaffolding proteins that tether and organize intermediate scaffolding proteins. They are located at excitatory synapses, where they are crucial for proper synaptic development and function. SAPAP proteins subsequently bind to the PDZ domain of members of the SHANK protein family. SHANK proteins then bind to the actin cytoskeleton and to Homer protein, which in turn interacts with mGluRs. Through these extended links, PSD95, SAPAP, SHANK and Homer proteins form a quaternary complex that brings together mGluR and NMDAR complexes in the PSD (FIG. 3).
- DLGAP4 (DLG-associated protein 4) up-regulates the activity of SHANK2 by relocalization.
  Evidence (PMID 28179641; Homo sapiens, neuron): SHANK proteins are 'master' scaffolding proteins that tether and organize intermediate scaffolding proteins. They are located at excitatory synapses, where they are crucial for proper synaptic development and function. SAPAP proteins subsequently bind to the PDZ domain of members of the SHANK protein family. SHANK proteins then bind to the actin cytoskeleton and to Homer protein, which in turn interacts with mGluRs. Through these extended links, PSD95, SAPAP, SHANK and Homer proteins form a quaternary complex that brings together mGluR and NMDAR complexes in the PSD (FIG. 3).
- DLGAP5 (DLG-associated protein 5) up-regulates the activity of SHANK2 by relocalization.
  Evidence (PMID 28179641; Homo sapiens, neuron): SHANK proteins are 'master' scaffolding proteins that tether and organize intermediate scaffolding proteins. They are located at excitatory synapses, where they are crucial for proper synaptic development and function. SAPAP proteins subsequently bind to the PDZ domain of members of the SHANK protein family. SHANK proteins then bind to the actin cytoskeleton and to Homer protein, which in turn interacts with mGluRs. Through these extended links, PSD95, SAPAP, SHANK and Homer proteins form a quaternary complex that brings together mGluR and NMDAR complexes in the PSD (FIG. 3).
- mir-137 (non-coding RNA) destabilizes SHANK2 by post transcriptional regulation.
  Evidence (PMID 29665782; Homo sapiens, SH-SY5Y cell): MiR-137 regulates SHANK2 expression by repressing protein translation rather than inducing mRNA degradation.